MNXR155703: reaction in the MetaNetX namespace

Reaction: Decanoyl acyl carrier protein (MNXM1092835) + Malonyl acyl carrier protein (MNXM1093341) = Holo[acp] (MNXM1093092) + 3-oxo-dodecanoyl-[acp] (MNXM1093447) + CO2 (MNXM13)
Not balanced or not checked.
Compounds:
- Decanoyl acyl carrier protein (MNXM1092835; biggM:decacp)
- Malonyl acyl carrier protein (MNXM1093341; biggM:malacp)
- Holo[acp] (MNXM1093092; biggM:hacp)
- 3-oxo-dodecanoyl-[acp] (MNXM1093447; biggM:o3xododecacp)
- CO2 (MNXM13; chebi:16526), CO2, charge 0, SMILES O=C=O

The same reaction in each source database:
- BiGG DE3OX: CO2 CO2 + Holo[acp] + 3-oxo-dodecanoyl-[acp] = H+ + Decanoyl acyl carrier protein + Malonyl acyl carrier protein
